indole-3-acetate inactivation VIII

Organisms with evidence: Physcomitrium patens, Zea mays, Arabidopsis thaliana
Source: PlantCyc 17.0

Identifier: PWY-6219
Pathway class: Indole-3-acetate Inactivation
Part of: superpathway of indole-3-acetate conjugate biosynthesis
Expected taxonomic range: Arabidopsis thaliana
References: PMID 19649185, 15659623, 15749753, 9733548

Summary:
Indole-3-acetic acid (IAA), a prevalent form of auxin, is an important phytohormone that affects many aspects of plant development throughout the whole plant life cycle. IAA also plays a crucial role in allowing plants to respond to the biotic and abiotic stimuli they encounter [PMID 15749753]. IAA is subject to a number of biochemical modifications that regulate its activity and allow plants to fine tune their levels of active auxin [PMID 15749753]. IAA can be conjugated to a number of amino acids through the activity of enzymes with structural similarity to the firefly luciferase family of adenylate forming enzymes [PMID 15659623]. Some of these amino acid modifications can be reversed through the activity of amido hydrolases [PMID 7792259, 10072397], suggesting that some compounds, such as IAA-alanine and IAA-leucine, are storage forms of auxin that can be metabolized to contribute to the pool of free auxin [PMID 15659623]. Other IAA-amino acid conjugates, such as IAA-aspartate, are targeted for further breakdown ([PMID 9733548] (see indole-3-acetate degradation IV) and act as intermediates in IAA catabolic pathways. Given the importance of auxin homeostatic maintenance, the transcripts encoding several IAA-amido synthetases are up-regulated in response to applications of free auxin (rev in [PMID 15659623]). Together with an array of other IAA-based modification pathways (see superpathway of indole-3-acetate conjugate biosynthesis), IAA-amino acid conjugation appears to play a vital role in regulating the active levels of a potent phytohormone.

Steps:
1. (indol-3-yl)acetate + L-phenylalanine + ATP => H+ + (indol-3-yl)acetyl-L-phenylalanine + AMP + pyrophosphate (EC 6.3; RXN-9084)
   enzyme: indole-3-acetyl-phenylalanine synthetase [Arabidopsis thaliana], encoded by AT1G28130; evidence: PMID 15659623. Note: By conjugating amino acids to the potent phytohormone, indole-3-acetic acid (IAA), this enzyme helps to reduce the level of free auxin available in cells. GH3.17 can use a wide variety of amino acids as substrates in vitro, but the exact reactions catalyzed by this enzyme in vivo remain unknown.
   enzyme: indole-3-acetyl-phenylalanine synthetase [Arabidopsis thaliana], encoded by AT2G23170, AT4G37390; evidence: PMID 15659623. Note: By conjugating amino acids to the potent phytohormone, indole-3-acetic acid (IAA), this enzyme helps to reduce the level of free auxin available in cells. GH3.2 can use a wide variety of amino acids as substrates and it can also act on indole-3-butyric acid in vitro, but the exact reactions catalyzed by this enzyme in vivo remain unknown.
   enzyme: indole-3-acetyl-phenylalanine synthetase [Arabidopsis thaliana], encoded by AT4G27260; evidence: PMID 15659623. Note: By conjugating amino acids to the potent phytohormone, indole-3-acetic acid (IAA), this enzyme helps to reduce the level of free auxin available in cells. GH3.5 can use a wide variety of amino acids as substrates and it can also act on indole-3-butyric acid in vitro, but the exact reactions catalyzed by this enzyme in vivo remain unknown.
   enzyme: indole-3-acetyl-phenylalanine synthetase [Arabidopsis thaliana], encoded by AT5G54510; evidence: PMID 15659623. Note: By conjugating amino acids to the potent phytohormone, indole-3-acetic acid (IAA), this enzyme helps to reduce the level of free auxin available in cells. GH3.6 can use a wide variety of amino acids as substrates and it can also act on indole-3-butyric acid in vitro, but the exact reactions catalyzed by this enzyme in vivo remain unknown.
   enzyme: indole-3-acetyl-phenylalanine synthetase [Arabidopsis thaliana], encoded by AT1G59500; evidence: PMID 15659623. Note: By conjugating amino acids to the potent phytohormone, indole-3-acetic acid (IAA), this enzyme helps to reduce the level of free auxin available in cells. GH3.4 can use a wide variety of amino acids as substrates and it can also act on indole-3-butyric acid in vitro, but the exact reactions catalyzed by this enzyme in vivo remain unknown.
2. (indol-3-yl)acetate + L-valine + ATP => H+ + (indol-3-yl)acetyl-L-valine + AMP + pyrophosphate (EC 6.3; RXN-9083)
   enzyme: indole-3-acetyl-valine synthetase [Arabidopsis thaliana], encoded by AT2G23170; evidence: PMID 15659623. Note: By conjugating amino acids to the potent phytohormone, indole-3-acetic acid (IAA), this enzyme helps to reduce the level of free auxin available in cells. GH3.2 can use a wide variety of amino acids as substrates and it can also act on indole-3-butyric acid in vitro, but the exact reactions catalyzed by this enzyme in vivo remain unknown.
   enzyme: indole-3-acetyl-valine synthetase [Arabidopsis thaliana], encoded by AT4G27260; evidence: PMID 15659623. Note: By conjugating amino acids to the potent phytohormone, indole-3-acetic acid (IAA), this enzyme helps to reduce the level of free auxin available in cells. GH3.5 can use a wide variety of amino acids as substrates and it can also act on indole-3-butyric acid in vitro, but the exact reactions catalyzed by this enzyme in vivo remain unknown.
   enzyme: indole-3-acetyl-valine synthetase [Arabidopsis thaliana], encoded by AT5G54510; evidence: PMID 15659623. Note: By conjugating amino acids to the potent phytohormone, indole-3-acetic acid (IAA), this enzyme helps to reduce the level of free auxin available in cells. GH3.6 can use a wide variety of amino acids as substrates and it can also act on indole-3-butyric acid in vitro, but the exact reactions catalyzed by this enzyme in vivo remain unknown.
3. (indol-3-yl)acetate + L-glutamine + ATP => H+ + (indol-3-yl)acetyl-L-glutamine + AMP + pyrophosphate (EC 6.3; RXN-2948)
   enzyme: indole-3-acetyl-glutamine synthetase [Arabidopsis thaliana], encoded by AT1G28130; evidence: PMID 15659623. Note: By conjugating amino acids to the potent phytohormone, indole-3-acetic acid (IAA), this enzyme helps to reduce the level of free auxin available in cells. GH3.17 can use a wide variety of amino acids as substrates in vitro, but the exact reactions catalyzed by this enzyme in vivo remain unknown.
   enzyme: indole-3-acetyl-glutamine synthetase [Arabidopsis thaliana], encoded by AT4G27260; evidence: PMID 15659623. Note: By conjugating amino acids to the potent phytohormone, indole-3-acetic acid (IAA), this enzyme helps to reduce the level of free auxin available in cells. GH3.5 can use a wide variety of amino acids as substrates and it can also act on indole-3-butyric acid in vitro, but the exact reactions catalyzed by this enzyme in vivo remain unknown.
   enzyme: indole-3-acetyl-glutamine synthetase [Arabidopsis thaliana], encoded by AT5G54510; evidence: PMID 15659623. Note: By conjugating amino acids to the potent phytohormone, indole-3-acetic acid (IAA), this enzyme helps to reduce the level of free auxin available in cells. GH3.6 can use a wide variety of amino acids as substrates and it can also act on indole-3-butyric acid in vitro, but the exact reactions catalyzed by this enzyme in vivo remain unknown.
   enzyme: indole-3-acetyl-glutamine synthetase [Arabidopsis thaliana], encoded by AT1G59500; evidence: PMID 15659623. Note: By conjugating amino acids to the potent phytohormone, indole-3-acetic acid (IAA), this enzyme helps to reduce the level of free auxin available in cells. GH3.4 can use a wide variety of amino acids as substrates and it can also act on indole-3-butyric acid in vitro, but the exact reactions catalyzed by this enzyme in vivo remain unknown.
   enzyme: indole-3-acetyl-glutamine synthase [Arabidopsis thaliana], encoded by AT4G37390; evidence: PMID 15659623. Note: By conjugating amino acids to the potent phytohormone, indole-3-acetic acid (IAA), this enzyme helps to reduce the level of free auxin available in cells. GH3.2 can use a wide variety of amino acids as substrates and it can also act on indole-3-butyric acid in vitro, but the exact reactions catalyzed by this enzyme in vivo remain unknown.
   follows step 1
4. (indol-3-yl)acetate + L-glutamate + ATP => H+ + (indol-3-yl)acetyl-L-glutamate + AMP + pyrophosphate (EC 6.3; RXN-2947)
   enzyme: indole-3-acetyl-glutamate synthetase [Arabidopsis thaliana], encoded by AT1G28130; evidence: PMID 15659623. Note: By conjugating amino acids to the potent phytohormone, indole-3-acetic acid (IAA), this enzyme helps to reduce the level of free auxin available in cells. GH3.17 can use a wide variety of amino acids as substrates in vitro, but the exact reactions catalyzed by this enzyme in vivo remain unknown.
   enzyme: indole-3-acetyl-glutamate synthetase [Arabidopsis thaliana], encoded by AT2G23170, AT4G37390; evidence: PMID 15659623. Note: By conjugating amino acids to the potent phytohormone, indole-3-acetic acid (IAA), this enzyme helps to reduce the level of free auxin available in cells. GH3.2 can use a wide variety of amino acids as substrates and it can also act on indole-3-butyric acid in vitro, but the exact reactions catalyzed by this enzyme in vivo remain unknown.
   enzyme: indole-3-acetyl-glutamate synthetase [Arabidopsis thaliana], encoded by AT4G27260; evidence: PMID 15659623. Note: By conjugating amino acids to the potent phytohormone, indole-3-acetic acid (IAA), this enzyme helps to reduce the level of free auxin available in cells. GH3.5 can use a wide variety of amino acids as substrates and it can also act on indole-3-butyric acid in vitro, but the exact reactions catalyzed by this enzyme in vivo remain unknown.
   enzyme: indole-3-acetyl-glutamate synthetase [Arabidopsis thaliana], encoded by AT5G54510; evidence: PMID 15659623. Note: By conjugating amino acids to the potent phytohormone, indole-3-acetic acid (IAA), this enzyme helps to reduce the level of free auxin available in cells. GH3.6 can use a wide variety of amino acids as substrates and it can also act on indole-3-butyric acid in vitro, but the exact reactions catalyzed by this enzyme in vivo remain unknown.
   enzyme: indole-3-acetyl-glutamate synthetase [Arabidopsis thaliana], encoded by AT1G59500; evidence: PMID 15659623. Note: By conjugating amino acids to the potent phytohormone, indole-3-acetic acid (IAA), this enzyme helps to reduce the level of free auxin available in cells. GH3.4 can use a wide variety of amino acids as substrates and it can also act on indole-3-butyric acid in vitro, but the exact reactions catalyzed by this enzyme in vivo remain unknown.
   follows step 1, 2
5. (indol-3-yl)acetate + L-aspartate + ATP => H+ + (indol-3-yl)acetyl-L-aspartate + AMP + pyrophosphate (EC 6.3; RXN-2946)
   enzyme: indole-3-acetyl-aspartate synthetase [Arabidopsis thaliana], encoded by AT1G28130; evidence: PMID 15659623. Note: By conjugating amino acids to the potent phytohormone, indole-3-acetic acid (IAA), this enzyme helps to reduce the level of free auxin available in cells. GH3.17 can use a wide variety of amino acids as substrates in vitro, but the exact reactions catalyzed by this enzyme in vivo remain unknown.
   enzyme: indole-3-acetyl-aspartate synthetase [Arabidopsis thaliana], encoded by AT2G23170; evidence: PMID 15659623. Note: By conjugating amino acids to the potent phytohormone, indole-3-acetic acid (IAA), this enzyme helps to reduce the level of free auxin available in cells. GH3.2 can use a wide variety of amino acids as substrates and it can also act on indole-3-butyric acid in vitro, but the exact reactions catalyzed by this enzyme in vivo remain unknown.
   enzyme: indole-3-acetyl-aspartate synthetase [Arabidopsis thaliana], encoded by AT4G27260; evidence: PMID 15659623. Note: By conjugating amino acids to the potent phytohormone, indole-3-acetic acid (IAA), this enzyme helps to reduce the level of free auxin available in cells. GH3.5 can use a wide variety of amino acids as substrates and it can also act on indole-3-butyric acid in vitro, but the exact reactions catalyzed by this enzyme in vivo remain unknown.
   enzyme: indole-3-acetyl-aspartate synthetase [Arabidopsis thaliana], encoded by AT5G54510; evidence: PMID 15659623. Note: By conjugating amino acids to the potent phytohormone, indole-3-acetic acid (IAA), this enzyme helps to reduce the level of free auxin available in cells. GH3.6 can use a wide variety of amino acids as substrates and it can also act on indole-3-butyric acid in vitro, but the exact reactions catalyzed by this enzyme in vivo remain unknown.
   enzyme: indole-3-acetyl-aspatate synthetase [Arabidopsis thaliana], encoded by AT1G59500; evidence: PMID 15659623. Note: By conjugating amino acids to the potent phytohormone, indole-3-acetic acid (IAA), this enzyme helps to reduce the level of free auxin available in cells. GH3.4 can use a wide variety of amino acids as substrates and it can also act on indole-3-butyric acid in vitro, but the exact reactions catalyzed by this enzyme in vivo remain unknown.
   enzyme: indole-3-acetyl-asparate synthetase [Arabidopsis thaliana], encoded by AT4G37390; evidence: PMID 15659623. Note: By conjugating amino acids to the potent phytohormone, indole-3-acetic acid (IAA), this enzyme helps to reduce the level of free auxin available in cells. GH3.2 can use a wide variety of amino acids as substrates and it can also act on indole-3-butyric acid in vitro, but the exact reactions catalyzed by this enzyme in vivo remain unknown.
   follows step 1, 2, 3
6. (indol-3-yl)acetate + L-alanine + ATP => H+ + (indol-3-yl)acetyl-L-alanine + AMP + pyrophosphate (EC 6.3; RXN-2944)
   enzyme: indole-3-acetyl-alanine synthetase [Arabidopsis thaliana], encoded by AT1G28130; evidence: PMID 15659623. Note: By conjugating amino acids to the potent phytohormone, indole-3-acetic acid (IAA), this enzyme helps to reduce the level of free auxin available in cells. GH3.17 can use a wide variety of amino acids as substrates in vitro, but the exact reactions catalyzed by this enzyme in vivo remain unknown.
   enzyme: indole-3-acetyl-alanine synthetase [Arabidopsis thaliana], encoded by AT4G27260; evidence: PMID 15659623. Note: By conjugating amino acids to the potent phytohormone, indole-3-acetic acid (IAA), this enzyme helps to reduce the level of free auxin available in cells. GH3.5 can use a wide variety of amino acids as substrates and it can also act on indole-3-butyric acid in vitro, but the exact reactions catalyzed by this enzyme in vivo remain unknown.
   enzyme: indole-3-acetyl-alanine sythetase [Arabidopsis thaliana], encoded by AT5G54510; evidence: PMID 15659623. Note: By conjugating amino acids to the potent phytohormone, indole-3-acetic acid (IAA), this enzyme helps to reduce the level of free auxin available in cells. GH3.6 can use a wide variety of amino acids as substrates and it can also act on indole-3-butyric acid in vitro, but the exact reactions catalyzed by this enzyme in vivo remain unknown.
   follows step 1, 2, 3, 4
7. (indol-3-yl)acetate + L-leucine + ATP => H+ + (indol-3-yl)acetyl-L-leucine + pyrophosphate + AMP (EC 6.3; RXN-2945)
   enzyme: indole-3-acetyl-leucine synthetase [Arabidopsis thaliana], encoded by AT4G27260; evidence: PMID 15659623. Note: By conjugating amino acids to the potent phytohormone, indole-3-acetic acid (IAA), this enzyme helps to reduce the level of free auxin available in cells. GH3.5 can use a wide variety of amino acids as substrates and it can also act on indole-3-butyric acid in vitro, but the exact reactions catalyzed by this enzyme in vivo remain unknown.
   enzyme: indole-3-acetyl-leucine synthetase [Arabidopsis thaliana], encoded by AT4G37390; evidence: PMID 15659623. Note: By conjugating amino acids to the potent phytohormone, indole-3-acetic acid (IAA), this enzyme helps to reduce the level of free auxin available in cells. GH3.2 can use a wide variety of amino acids as substrates and it can also act on indole-3-butyric acid in vitro, but the exact reactions catalyzed by this enzyme in vivo remain unknown.
   follows step 1, 2, 3, 4, 5

Genes (6): AT1G28130, AT2G23170, AT4G27260, AT5G54510, AT1G59500, AT4G37390
